Variant: VAPB mutation
KEGG variant 9217v1, Homo sapiens
Type: 
Gene: VAPB  vesicle-associated membrane protein-associated protein B/C isoform 1

Variations
- mutations; OmimVar: 605704

Networks
- Amyotrophic lateral sclerosis (nt06464)
- Pathways of neurodegeneration (nt06466)
- Unfolded protein response (nt06534)

Diseases
- Amyotrophic lateral sclerosis (ALS) (H00058)

References
- Khalil B and Lievens JC. Mitochondrial quality control in amyotrophic lateral sclerosis: towards a common pathway? Neural Regen Res 12:1052-1061 (2017) doi:10.4103/1673-5374.211179
- Vinay Kumar C et al. Protein aggregation due to nsSNP resulting in P56S VABP protein is associated with amyotrophic lateral sclerosis. J Theor Biol 354:72-80 (2014) doi:10.1016/j.jtbi.2014.03.027
- Chen HJ et al. Characterization of the properties of a novel mutation in VAPB in familial amyotrophic lateral sclerosis. J Biol Chem 285:40266-81 (2010) doi:10.1074/jbc.M110.161398
